methylthiopropanoate degradation I (cleavage)

Source: MetaCyc pathway diagram

Identifier: PWY-6048

Processes:
1. coenzyme A + ATP + 3-(methylsulfanyl)propanoate => 3-(methylsulfanyl)propanoyl-CoA + diphosphate + AMP
   catalysed by: DmdB
2. H+ + 3-(methylsulfanyl)propanoyl-CoA + an oxidized electron-transfer flavoprotein => 3-(methylsulfanyl)acryloyl-CoA + a reduced electron-transfer flavoprotein
   catalysed by: DmdC
3. 2 H2O + 3-(methylsulfanyl)acryloyl-CoA => acetaldehyde + methanethiol + coenzyme A + CO2
   catalysed by: DmdD
